# Ublituximab (USAN/INN)
KEGG drug D11243
Also called: Briumvi (TN)

Properties:
* Formula: C6418H9866N1702O2006S48
* Exact mass: 144412.8919
* Mol weight: 144502.42
* Type: Peptide Monoclonal antibody
* Sequence: (Heavy chain) QAYLQQSGAE LVRPGASVKM SCKASGYTFT SYNMHWVKQT PRQGLEWIGG IYPGNGDTSY NQKFKGKATL TVGKSSSTAY MQLSSLTSED SAVYFCARYD YNYAMDYWGQ GTSVTVSSAS TKGPSVFPLA PSSKSTSGGT AALGCLVKDY FPEPVTVSWN SGALTSGVHT FPAVLQSSGL YSLSSVVTVP SSSLGTQTYI CNVNHKPSNT KVDKKVEPKS CDKTHTCPPC PAPELLGGPS VFLFPPKPKD TLMISRTPEV TCVVVDVSHE DPEVKFNWYV DGVEVHNAKT KPREEQYNST YRVVSVLTVL HQDWLNGKEY KCKVSNKALP APIEKTISKA KGQPREPQVY TLPPSRDELT KNQVSLTCLV KGFYPSDIAV EWESNGQPEN NYKTTPPVLD SDGSFFLYSK LTVDKSRWQQ GNVFSCSVMH EALHNHYTQK SLSLSPGK (Light chain) QIVLSQSPAI LSASPGEKVT MTCRASSSVS YMHWYQQKPG SSPKPWIYAT SNLASGVPAR FSGSGSGTSY SFTISRVEAE DAATYYCQQW TFNPPTFGGG TRLEIKRTVA APSVFIFPPS DEQLKSGTAS VVCLLNNFYP REAKVQWKVD NALQSGNSQE SVTEQDSKDS TYSLSSTLTL SKADYEKHKV YACEVTHQGL SSPVTKSFNR GEC (Disulfide bridge: H22-H96, H145-H201, H221-L213, H227-H'227, H230-H'230, H262-H322, H368-H426, H'22-H'96, H'145-H'201, H'221-L'213, H'262-H'322, H'368-H'426, L23-L87, L133-L193, L'23-L'87, L'133-L'193)

Efficacy:
* Antineoplastic, Anti-CD20 antibody

Diseases:
* Multiple sclerosis

Targets:
* CD20

Pathways of the targets:
* Hematopoietic cell lineage (hsa04640)

Classification:
* Anatomical Therapeutic Chemical (ATC) classification > L ANTINEOPLASTIC AND IMMUNOMODULATING AGENTS > L04 IMMUNOSUPPRESSANTS > L04A IMMUNOSUPPRESSANTS > L04AG Monoclonal antibodies > L04AG14 Ublituximab
* USP drug classification > Central Nervous System Agents > Multiple Sclerosis Agents > Ublituximab
* Target-based classification of drugs > Cell surface molecules and ligands > Other cell surface molecules > CD molecules > CD20
* New drug approvals in the USA [br08319.html] > New molecular entities and new therapeutic biological products
* New drug approvals in Europe [br08329.html] > European public assessment reports (EPAR) authorised medicine
* New drug approvals in the USA, Europe and Japan [br08328.html] > Approval dates by FDA, EMA and PMDA

Comment:
* Treatment of cancer, autoimmune disorders
* ATC code: L04AG14
* Product: D11243<US>

Cross-references:
* CAS: 1174014-05-1
* PubChem: 384585221
